Left side:
- (2E,6E)-farnesyl diphosphate [2-trans,6-trans-farnesyl diphosphate(3−)]: CHEBI:175763; formula C15H25O7P2, charge -3; SMILES CC(C)=CCC/C(C)=C/CC/C(C)=C/COP(=O)([O-])OP(=O)([O-])[O-]
Right side:
- (-)-beta-barbatene [(−)-β-barbatene]: CHEBI:193072; formula C15H24, charge 0; SMILES C=C1CC[C@@]2(C)C[C@@H]1[C@@]1(C)CCC[C@@]21C
- diphosphate [diphosphate(3−)]: CHEBI:33019; formula HO7P2, charge -3; SMILES O=P([O-])([O-])OP(=O)([O-])O
Reaction SMILES (left to right): CC(C)=CCC/C(C)=C/CC/C(C)=C/COP(=O)([O-])OP(=O)([O-])[O-]>>C=C1CC[C@@]2(C)C[C@@H]1[C@@]1(C)CCC[C@@]21C.O=P([O-])([O-])OP(=O)([O-])O
Status: approved, chemically balanced.

Enzymes curated in Swiss-Prot (2 proteins, 1 organisms):
- Dictyostelium discoideum (Social amoeba): TPS7, Terpene synthase 7 (Q54YE1; physiological direction left-to-right; experimental; PMID:27790999); TPS9, Terpene synthase 9 (Q54YE2; physiological direction left-to-right; experimental; PMID:27790999, PMID:31621716)

Literature: PMID:27790999, PMID:31621716

These participants make up RHEA:73983: (2E,6E)-farnesyl diphosphate = (-)-beta-barbatene + diphosphate
Gene Ontology function: GO:0102881 (+)-beta-barbatene synthase activity
